Curated chemical-gene interactions, Comparative Toxicogenomics Database
Organism: Chorthippus brunneus

The compound results in decreased activity of protein:
- ACHE (PMID 16257584)

The compound affects the activity of protein:
- GSR (PMID 16257584)

Compound: Dimethoate (MeSH D004117)
